Enzyme: Musk
Organism: Mus musculus
Source: iPTMnet
Note: the organism is that of the substrates

Substrates (phosphorylation sites) (1):
- Musk (muscle, skeletal, receptor tyrosine kinase): Y553 (UniProt); PMID 16794080
